Neuromast hair cell differentiation involved in neuromast regeneration enabled by ybx1 Drer
Organism: Danio rerio
Type: Gene Ontology causal activity model
Gene products: ybx1

Activities:
1. activity of ybx1 [mutant phenotype: PMID 40980064]
   is causally upstream of or within neuromast hair cell differentiation involved in neuromast regeneration [mutant phenotype: PMID 40980064]